The Isophthalaminde Derivative H+:Cl- Co-transporter (IDC) Family (TC 2.B.17)
============================================================

Transporter Classification Database family. Class 2: Electrochemical Potential-driven Transporters; subclass 2.B: Nonribosomally synthesized porters.

Gale 2011 discusses three classes of synthetic compounds that were modified to bind and transport anions across lipid bilayer membranes. All of these compounds were originally designed as anion receptors that form stable complexes with anions but were then further developed as transporters. By studying structurally simple systems and varying their properties to change the degree of preorganization, the affinity for anions, or the lipophilicity, they have rationalized why particular anion transport mechanisms (cotransport or antiport) occur in particular cases. For example, the chloride transport properties of receptors based on the closely related structures of isophthalamide and pyridine-2,6-dicarboxamide: the central ring in each case was augmented with pendant methylimidazole groups designed to cotransport H+ and Cl-. The more preorganized pyridine-based receptor was the more efficient transporter, a finding replicated with a series of isophthalamides in which one contained hydroxyl groups designed to preorganize the receptor. This latter class of compound, together with the natural product prodigiosin, can transport bicarbonate (as part of a chloride/bicarbonate antiport process) across lipid bilayer membranes.

Gale 2011 also studied the membrane transport properties of calix[4]pyrroles. Although the parent meso-octamethylcalix[4]pyrrole functions solely as a Cs+/Cl- cotransporter, other compounds with increased anion affinities can function through an antiport process. One example is octafluoro-meso-octamethylcalix[4]pyrrole; with its electron-withdrawing substituents, it can operate by chloride/bicarbonate antiport. Moreover, calix[4]pyrroles with additional hydrogen bond donors can catalyze chloride/nitrate antiport. Thus, increasing the affinity of the receptor allows the compound to transport an anion in the absence of a cation.

Finally, they studied the transport properties of simple thioureas and showed that these compounds are highly potent chloride/bicarbonate antiport agents that function at low concentrations, although the urea analogues are inactive. The higher hydrophobicities and lower polar surface areas of the thiourea compounds compared to their urea analogues provide clues to the high potency of these compounds.